Data on one enzyme class from the literature (BRENDA)
Reaction: protein L-glutamine + H2O = protein L-glutamate + NH3

Kikuchi, M.; Sakaguchi, K. Peptidoglutaminase (Bacillus circulans) (1976), Methods Enzymol., 45B, 485-492.
Organisms: Niallia circulans
Substrates and products: benzyloxycarbonyl-D-Gln + H2O -> ?; benzyloxycarbonyl-L-Gln + H2O -> benzyloxycarbonyl-L-Glu + NH3; benzyloxycarbonyl-L-Gln-Gly + H2O -> benzyloxycarbonyl-L-Glu-Gly + NH3; benzyloxycarbonyl-L-Gln-Gly methyl ester + H2O -> benzyloxycarbonyl-L-Glu-Gly methyl ester + NH3; benzyloxycarbonyl-L-Gln-L-Pro + H2O -> benzyloxycarbonyl-L-Glu-L-Pro + NH3; Gly-L-Gln + H2O -> Gly-L-Glu + NH3; L-Gln + H2O -> L-Glu + NH3; L-Gln-Gly + H2O -> L-Glu-Gly + NH3; L-His-L-Ser-L-Gln-Gly-L-Thr-L-Phe-L-Thr + H2O -> L-His-L-Ser-L-Glu-Gly-L-Thr-L-Phe-L-Thr + NH3; L-Ile-L-Gln-L-Asn-L-Cys-L-Pro-L-Leu-Gly-NH2 + H2O -> L-Ile-L-Gln-L-Asn-L-Cys-L-Pro-L-Leu-Gly + NH3; L-Ile-L-Gln-L-Asn-L-CysH-L-Pro-L-Leu-Gly-N-acetate + H2O -> ?; L-Leu-Gly-L-Gln + H2O -> L-Leu-Gly-L-Gln + NH3; L-Lys-L-Gln-Gly + H2O -> L-Lys-L-Glu-Gly + NH3; L-Phe-L-Gln-Gly + H2O -> L-Phe-L-Glu-Gly + NH3; L-Pro-L-Gln + H2O -> L-Pro-L-Glu + NH3; L-Ser-L-Gln-Gly + H2O -> L-Ser-L-Glu-Gly + NH3; L-Tyr-L-Gln + H2O -> L-Tyr-L-Glu + NH3; N-acetyl-L-Gln + H2O -> N-acetyl-L-Glu + NH3; tert-amyloxycarbonyl-L-Gln-L-Leu-Gly + H2O -> tert-amyloxycarbonyl-L-Gln-L-Leu-Gly + NH3; tert-amyloxycarbonyl-L-Gln-L-Pro + H2O -> tert-amyloxycarbonyl-L-Glu-Pro + NH3; tert-amyloxycarbonyl-L-Gln-Pro + H2O -> tert-amyloxycarbonyl-L-Glu-Pro + NH3
KM: 0.09 mM for L-Lys-L-Gln-Gly; 0.12 mM for tert-amyloxycarbonyl-L-Gln-L-Pro; 0.12 mM for benzyloxycarbonyl-L-Gln-Gly; 0.12 mM for L-Phe-L-Gln-Gly; 0.12 mM for L-Ser-L-Gln-Gly; 0.21 mM for benzyloxycarbonyl-L-Gln-L-Pro; 0.66 mM for L-Gln-Gly; 1.25 mM for benzyloxycarbonyl-L-Gln-Gly methyl ester; 1.57 mM for benzyloxycarbonyl-D-Gln; 5 mM for L-Gln; 10 mM for L-Tyr-L-Gln; 14.3 mM for N-acetyl-L-Gln; 16.7 mM for tert-amyloxycarbonyl-L-Gln-L-Leu-Gly; 18.2 mM for Gly-L-Gln; 22.2 mM for benzyloxycarbonyl-L-Gln; 22.2 mM for L-Pro-L-Gln; 44 mM for L-Ile-L-Gln-L-Asn-L-CysH-L-Pro-L-Leu-Gly-N-acetate; 50 mM for L-Gln; 50 mM for L-His-L-Ser-L-Gln-Gly-L-Thr-L-Phe-L-Thr
Specific activity: 78 µmol/min/mg
Subunits: dimer (2 * 51000, peptidoglutaminase II, SDS-PAGE)
Molecular weight: 51000 Da (2 * 51000, peptidoglutaminase II, SDS-PAGE)

Kikuchi, M.; Sakaguchi, K. Chemical and physical properties of peptidoglutaminase I and II from Bacillus circulans (1976), Biochim. Biophys. Acta, 427, 285-294.
Organisms: Niallia circulans
Post-translational modification: glycoprotein (a glycoprotein containing 2 mol of galactose and 11 mol of glucosamine per mol of enzyme)
Molecular weight: 105000 Da (equilibrium sedimentation)

Kikuchi, M.; Sakaguchi, K. Some enzymatic properties and substrate specificities of peptidoglutaminase-I and II (1973), Agric. Biol. Chem., 37, 1813-1821.
Organisms: Niallia circulans
Substrates and products: benzyloxycarbonyl-D-Gln + H2O -> ?; benzyloxycarbonyl-L-Gln + H2O -> benzyloxycarbonyl-L-Glu + NH3; benzyloxycarbonyl-L-Gln-Gly + H2O -> benzyloxycarbonyl-L-Glu-Gly + NH3; benzyloxycarbonyl-L-Gln-Gly methyl ester + H2O -> benzyloxycarbonyl-L-Glu-Gly methyl ester + NH3; benzyloxycarbonyl-L-Gln-L-Pro + H2O -> benzyloxycarbonyl-L-Glu-L-Pro + NH3; Gly-L-Gln + H2O -> Gly-L-Glu + NH3; insulin + H2O -> NH3 + ? (two L-Gln in oxidized insulin A chain are attacked); L-Gln + H2O -> L-Glu + NH3; L-Gln-Gly + H2O -> L-Glu-Gly + NH3; L-His-L-Ser-L-Gln-Gly-L-Thr-L-Phe-L-Thr + H2O -> L-His-L-Ser-L-Glu-Gly-L-Thr-L-Phe-L-Thr + NH3; L-Ile-L-Gln-L-Asn-L-Cys-L-Pro-L-Leu-Gly-NH2 + H2O -> L-Ile-L-Gln-L-Asn-L-Cys-L-Pro-L-Leu-Gly + NH3; L-Ile-L-Gln-L-Asn-L-CysH-L-Pro-L-Leu-Gly-N-acetate + H2O -> ?; L-Leu-Gly-L-Gln + H2O -> L-Leu-Gly-L-Gln + NH3; L-Lys-L-Gln-Gly + H2O -> L-Lys-L-Glu-Gly + NH3; L-Phe-L-Gln-Gly + H2O -> L-Phe-L-Glu-Gly + NH3; L-Pro-L-Gln + H2O -> L-Pro-L-Glu + NH3; L-Ser-L-Gln-Gly + H2O -> L-Ser-L-Glu-Gly + NH3; L-Tyr-L-Gln + H2O -> L-Tyr-L-Glu + NH3; N-acetyl-L-Gln + H2O -> N-acetyl-L-Glu + NH3; tert-amyloxycarbonyl-L-Gln-L-Leu-Gly + H2O -> tert-amyloxycarbonyl-L-Gln-L-Leu-Gly + NH3; tert-amyloxycarbonyl-L-Gln-L-Pro + H2O -> tert-amyloxycarbonyl-L-Glu-Pro + NH3; tert-amyloxycarbonyl-L-Gln-Pro + H2O -> tert-amyloxycarbonyl-L-Glu-Pro + NH3
Inhibitors (-): AgNO3; Hg2+; N-bromosuccinimide; sodium lauryl sulfate
KM: 0.09 mM for L-Lys-L-Gln-Gly; 0.12 mM for tert-amyloxycarbonyl-L-Gln-L-Pro; 0.12 mM for benzyloxycarbonyl-L-Gln-Gly; 0.12 mM for L-Phe-L-Gln-Gly; 0.12 mM for L-Ser-L-Gln-Gly; 0.21 mM for benzyloxycarbonyl-L-Gln-L-Pro; 0.66 mM for L-Gln-Gly; 1.25 mM for benzyloxycarbonyl-L-Gln-Gly methyl ester; 1.57 mM for benzyloxycarbonyl-D-Gln; 5 mM for L-Gln; 10 mM for L-Tyr-L-Gln; 14.3 mM for N-acetyl-L-Gln; 16.7 mM for tert-amyloxycarbonyl-L-Gln-L-Leu-Gly; 18.2 mM for Gly-L-Gln; 22.2 mM for benzyloxycarbonyl-L-Gln; 22.2 mM for L-Pro-L-Gln; 44 mM for L-Ile-L-Gln-L-Asn-L-CysH-L-Pro-L-Leu-Gly-N-acetate; 50 mM for L-Gln; 50 mM for L-His-L-Ser-L-Gln-Gly-L-Thr-L-Phe-L-Thr
Molecular weight: 125000 Da (gel filtration)
pH optimum: 8 (hydrolysis of tert-amyloxycarbonyl-L-Gln-L-Pro)
Temperature optimum: 50 °C (hydrolysis of tert-amyloxycarbonyl-L-Gln-L-Pro)
pH stability: 6-8 (40°C, 1 h, stable); 6-11 (1°C, 22 h, stable)
Thermal stability: 40 °C (10 min, stable up to); 50 °C (10 min, complete inactivation)

Kikuchi, M.; Sakaguchi, K. Peptidoglutaminase-I and II: Isolation in homogeneous form (1973), Agric. Biol. Chem., 37, 827-835.
Organisms: Niallia circulans
Substrates and products: tert-amyloxycarbonyl-L-Gln-Pro + H2O -> tert-amyloxycarbonyl-L-Glu-Pro + NH3
Specific activity: 78 µmol/min/mg

Kikuchi, M.; Hayashida, H.; Nakano, E.; Sakaguchi, K. Peptidoglutaminase. Enzymes for selective deamidation of gamma-amide of peptide-bound glutamine (1971), Biochemistry, 10, 1222-1229.
Organisms: Niallia circulans
Substrates and products: benzyloxycarbonyl-L-Gln + H2O -> benzyloxycarbonyl-L-Glu + NH3; benzyloxycarbonyl-L-Gln-Gly + H2O -> benzyloxycarbonyl-L-Glu-Gly + NH3; benzyloxycarbonyl-L-Gln-L-Pro + H2O -> benzyloxycarbonyl-L-Glu-L-Pro + NH3; Gly-L-Gln + H2O -> Gly-L-Glu + NH3; L-Gln + H2O -> L-Glu + NH3; L-Gln-Gly + H2O -> L-Glu-Gly + NH3; L-Ile-L-Gln-L-Asn-L-Cys-L-Pro-L-Leu-Gly-NH2 + H2O -> L-Ile-L-Gln-L-Asn-L-Cys-L-Pro-L-Leu-Gly + NH3; L-Leu-Gly-L-Gln + H2O -> L-Leu-Gly-L-Gln + NH3; L-Phe-L-Gln-Gly + H2O -> L-Phe-L-Glu-Gly + NH3; L-Pro-L-Gln + H2O -> L-Pro-L-Glu + NH3; L-pyroglutamyl-L-Gln-L-Ala + H2O -> L-pyroglutamyl-L-Glu-L-Ala + NH3; L-Tyr-L-Gln + H2O -> L-Tyr-L-Glu + NH3; tert-amyloxycarbonyl-L-Gln-Pro + H2O -> tert-amyloxycarbonyl-L-Glu-Pro + NH3
Inhibitors (-): Cu2+; Hg2+ (HgCl2)
Specific activity: 73.2 µmol/min/mg
pH optimum: 7.5

Hamada, J.S. High performance liquid chromatography of Bacillus circulans peptidoglutaminase for laboratory and industrial uses (1995), J. Chromatogr. A, 702, 163-172.
Organisms: Niallia circulans
Specific activity: 367.1 µmol/min/mg
Molecular weight: 110000 Da (gel filtration)

OæShaughnessy, A.J.; Gill, B.P.; Headon, D.R. An assessment of the potential of peptidoglutaminase II in modifying the charge characteristics of proteins (1985), Biochem. Soc. Trans., 13, 498.
Organisms: Niallia circulans

Hamada, J.S. Effects of heat and proteolysis on deamidation of food proteins using peptidoglutaminase (1992), J. Agric. Food Chem., 40, 719-723.
Organisms: Niallia circulans
Substrates and products: casein + H2O -> NH3 + ? (after heat treatment at 100°C for 15 min, followed by proteolysis and alkali solubilization); gluten + H2O -> NH3 + ? (after heat treatment at 100°C for 15 min, followed by proteolysis and alkali solubilization); no activity against high molecular weight substrates; soy protein + H2O -> NH3 + ? (after heat treatment at 100°C for 15 min, followed by proteolysis and alkali solubilization)
Application: synthesis (deamination of food proteins after treatment at 100°C for 15 min followed by proteolysis and alkali solubilization)

Yong, Y.H.; Yamaguchi, S.; Gu, Y.S.; Mori, T.; Matsumura, Y. Effects of enzymatic deamidation by protein-glutaminase on structure and functional properties of alpha-zein (2004), J. Agric. Food Chem., 52, 7094-7100.
Organisms: Chryseobacterium proteolyticum, Chryseobacterium proteolyticum 9670
Substrates and products: alpha-zein + H2O -> ? (insoluble substrate from maize, deamination up to 62% in presence of 11.7% ethanol, the deaminated product becomes more soluble) [Chryseobacterium proteolyticum, Chryseobacterium proteolyticum 9670]
pH optimum: 8 (assay at) [Chryseobacterium proteolyticum]
Temperature optimum: 49 °C (assay at) [Chryseobacterium proteolyticum]
Purification: native enzyme to homogeneity [Chryseobacterium proteolyticum]
Application: nutrition (the enzyme might be useful to improve solubility and susceptibility of zeins from maize, which have high antioxidant potential and important functional properties in nutrition) [Chryseobacterium proteolyticum]

Kikuchi, Y.; Itaya, H.; Date, M.; Matsui, K.; Wu, L.F. Production of Chryseobacterium proteolyticum protein-glutaminase using the twin-arginine translocation pathway in Corynebacterium glutamicum (2008), Appl. Microbiol. Biotechnol., 78, 67-74.
Organisms: Chryseobacterium proteolyticum
Substrates and products: benzyloxycarbonyl-Gln-Gly + H2O -> benzyloxycarbonyl-Glu-Gly + NH3
Cloning: Chryseobacterium proteolyticum pro-protein-glutaminase fails to be secreted from Chryseobacterium glutamicum using a Sec-pathway dependent signal peptide. It is efficiently secreted in a Tat-dependent manner when fused with a twin-arginine signal peptide. Protein production using the Tat pathway in Chryseobacterium glutamicum may be useful for industrial-scale protein production

Yong, Y.H.; Yamaguchi, S.; Matsumura, Y. Effects of enzymatic deamidation by protein-glutaminase on structure and functional properties of wheat gluten (2006), J. Agric. Food Chem., 54, 6034-6040.
Organisms: Chryseobacterium proteolyticum, Chryseobacterium proteolyticum 9670
Substrates and products: gluten + H2O -> deaminated gluten + NH3 [Chryseobacterium proteolyticum, Chryseobacterium proteolyticum 9670]

Scheuplein, R.J.; Mizutani, A.; Yamaguchi, S. Studies on the non-pathogenicity of Chryseobacterium proteolyticum and on the safety of the enzyme: protein-glutaminase (2007), Regul. Toxicol. Pharmacol., 49, 79-89.
Organisms: Chryseobacterium proteolyticum, Chryseobacterium proteolyticum 9670
Substrates and products: benzyloxycarbonyl-Gln-Gly + H2O -> benzyloxycarbonyl-Glu-Gly + NH3 [Chryseobacterium proteolyticum, Chryseobacterium proteolyticum 9670]
Application: food industry (in food industry, protein deamination is regarded as a promising method to improve protein functionality (solubility, emulsion, foam and gelling properties) desired in food systems. The enzyme produced from Chryseobacterium proteolyticum is not toxigenic so that consumer safety is assured. The enzyme can be reproducibly produced and purified into a consistent enzyme product) [Chryseobacterium proteolyticum]

Kikuchi, Y.; Itaya, H.; Date, M.; Matsui, K.; Wu, L.F. TatABC overexpression improves Corynebacterium glutamicum Tat-dependent protein secretion (2009), Appl. Environ. Microbiol., 75, 603-607.
Organisms: Corynebacterium glutamicum

Miwa, N.; Yokoyama, K.; Wakabayashi, H.; Nio, N. Effect of deamidation by protein-glutaminase on physicochemical and functional properties of skim milk (2010), Int. Dairy J., 20, 393-399.
Organisms: Chryseobacterium proteolyticum
Substrates and products: alpha-casein + H2O -> ? + NH3 (protein-glutaminase deamidation induces the dissociation of casein micelle resulting in an increase of the oil/water surface area); alpha-lactalbumin + H2O -> ? + NH3; beta-casein + H2O -> ? + NH3 (protein-glutaminase deamidation induces the dissociation of casein micelle resulting in an increase of the oil/water surface area); beta-lactoglobulin + H2O -> ? + NH3; gamma-casein + H2O -> ? + NH3 (protein-glutaminase deamidation induces the dissociation of casein micelle resulting in an increase of the oil/water surface area); skim milk + H2O -> ? + NH3 (protein-glutaminase catalyzes the deamidation of glutamine residues in skim milk proteins); Z-Gln-Gly + H2O -> ? + NH3; Z-Glu-Gly + H2O -> ? + NH3
Cloning: expressed in Corynebacterium glutamicum
Application: food industry (protein-glutaminase is contributes to improving the quality of various dairy products such as yoghurt, cheese, acid milk drinks, etc. Deamidation by protein-glutaminase improves the emulsion capacity of skim milk solution)

Kumeta, H.; Miwa, N.; Ogura, K.; Kai, Y.; Mizukoshi, T.; Shimba, N.; Suzuki, E.; Inagaki, F. The NMR structure of protein-glutaminase from Chryseobacterium proteolyticum (2010), J. Biomol. NMR, 46, 251-255.
Organisms: Chryseobacterium proteolyticum
Natural substrates and products: protein-glutaminase catalyzes only the deamidation of the side chain amido group of protein-bound glutaminyl residues to release ammonia without catalyzing the transglutamination and hydrolysis of asparaginyl residues or producing other undesirable changes in protein structure
Subunits: monomer (1 * 19860, calculated from amino acid sequence)
Molecular weight: 19860 Da (calculated from amino acid sequence)
pI: 10 (calculated from amino acid sequence)
Cloning: expressed in Corynebacterium glutamicum

Suppavorasatit, I.; De Mejia, E.G.; Cadwallader, K.R. Optimization of the enzymatic deamidation of soy protein by protein-glutaminase and its effect on the functional properties of the protein (2011), J. Agric. Food Chem., 59, 11621-11628.
Organisms: Chryseobacterium proteolyticum
Substrates and products: soy protein + H2O -> ? + NH3
pH optimum: 7 (optimal conditions based on achieving a high degree of deamidation with a concurrently low degree of hydrolysis are 44°C, enzyme:substrate ratio of 40 units/g protein and pH 7.0)
Temperature optimum: 44 °C (optimal conditions based on achieving a high degree of deamidation with a concurrently low degree of hydrolysis are 44°C, enzyme:substrate ratio of 40 units/g protein and pH 7.0)

Miwa, N.; Shimba, N.; Nakamura, M.; Yokoyama, K.; Nio, N.; Suzuki, E.; Sonomoto, K. Incorporation of 15N-labeled ammonia into glutamine amide groups by protein-glutaminase and analysis of the reactivity for alpha-lactalbumin (2011), J. Agric. Food Chem., 59, 12752-12760.
Organisms: Chryseobacterium proteolyticum
Substrates and products: alpha-lactalbumin + H2O -> ? + NH3 (glutamine residues Gln2, Gln39, Gln43, Gln54, Gln65, and Gln117, in alpha-lactalbumin can be modified by protein-glutaminase (Gln117 is the most reactive)); the enzyme catalyzes the incorporation of 15N-labeled ammonium ions into reactive glutamine amide groups
Inhibitors (-): NH4+ (competitive inhibitor)
Cloning: expressed in Corynebacterium glutamicum

Suppavorasatit, I.; Cadwallader, K.R. Effect of enzymatic deamidation of soy protein by protein-glutaminase on the flavor-binding properties of the protein under aqueous conditions (2012), J. Agric. Food Chem., 60, 7817-7823.
Organisms: Chryseobacterium proteolyticum
Substrates and products: protein L-glutamine + H2O -> protein L-glutamate + NH3 (soybean protein SPI Profam 974, 43.7% degree of deamidation)
Function: effect of the enzymatic deamidation by protein-glutaminase on flavor-binding properties of soy protein isolate under aqueous conditions, overview. The partial deamidation of soybean protein by the enzyme decreases the overall flavor-binding affinity at 25°C for both vanillin and maltol by approximately 9 and 4fold, respectively. Deamidation of soy protein causes a change in the mechanism of binding from hydrophobic interactions or covalent bonding (Schiff base formation) to weaker van der Waals forces or hydrogen bonding, thermodynamics, overview
Source tissue: commercial preparation

Kunarayakul, S.; Thaiphanit, S.; Anprung, P.; Suppavorasatit, I. Optimization of coconut protein deamidation using protein-glutaminase and its effect on solubility, emulsification, and foaming properties of the proteins (2018), Food Hydrocoll., 79, 197-207 .
Organisms: Chryseobacterium proteolyticum
Substrates and products: catalytic reaction method conditions optimization with coconut protein as substrate, overview. The main proteins in coconut milk are 11S and 7S globulins, over 80% of globulin is cocosin. The enzyme predominantly acts on the 22 kDa band of the minor globulin 7S; products: (not stated)
Function: physiological function the enzyme improves the solubility of coconut protein (coconut milk from Cocos nucifera) at pH 3.0 compared to water by deamination of proteins without affecting the water holding and oil-holding capacities. The treatment increases the amount of small molecule proteins. Emulsifying activity index and foaming ability are also increased
Source tissue: commercial preparation
Subunits: More secondary enzyme protein structure by circular dichroism
Temperature optimum: 50
Application: food industry the commercial enzyme is used for enhancing food proteins solubilization. Optimization of coconut protein deamidation using protein-glutaminase and its effect on solubility, emulsification, and foaming properties of the proteins, overview
pH Optimum: 7
pH Range: 5 7 high activity

Enzyme: EC 3.5.1.44: protein-glutamine glutaminase.
Class: Hydrolases > Acting on carbon-nitrogen bonds, other than peptide bonds > In linear amides
Synonyms: PG, prgA, pro-PG, pro-protein glutaminase, protein glutaminase, protein-glutaminase
BRENDA pathways: glutamate and glutamine metabolism
KEGG pathways: Alanine, aspartate and glutamate metabolism
MetaCyc pathways: L-asparagine biosynthesis III (tRNA-dependent); L-citrulline biosynthesis; L-glutamate biosynthesis I; L-glutamine degradation I; ammonia assimilation cycle III; glutaminyl-tRNAgln biosynthesis via transamidation
Kikuchi 1976a, Protein: ATCC 21590
Yong 2004, Names used: PG [Chryseobacterium proteolyticum]; protein-glutaminase [Chryseobacterium proteolyticum]
Kikuchi 2008, Protein: prgA (Q9AQQ8) (precursor)
Kikuchi 2008, Names used: protein-glutaminase
Yong 2006, Names used: protein-glutaminase [Chryseobacterium proteolyticum]
Scheuplein 2007, Names used: protein-glutaminase [Chryseobacterium proteolyticum]
Kikuchi 2009, Names used: pro-PG; pro-protein glutaminase; protein glutaminase
Miwa 2010, Names used: protein-glutaminase
Kumeta 2010, Protein: strain 9670
Kumeta 2010, Names used: protein-glutaminase
Suppavorasatit 2011, Names used: protein-glutaminase
Miwa 2011, Names used: protein-glutaminase
Suppavorasatit 2012, Protein: prgA (Q9AQQ8)
Suppavorasatit 2012, Names used: protein-glutaminase
Kunarayakul 2018, Protein: prgA (Q9AQQ8)
Kunarayakul 2018, Names used: protein-glutaminase